Source: MetaCyc pathway diagram

Processes:
1. toluene + H+ + O2 + NADH => NAD+ + H2O + 4-methylphenol
   catalysed by: toluene 4-monooxygenase (TbuV, TbuU, TbuB, TbuC, toluene 3-monooxygenase hydroxylase α subunit, toluene 3-monooxygenase hydroxylase β subunit); toluene-4-monooxygenase (TmoE, TmoF, TmoA, TmoB, TmoC, TmoD)
2. H2O + 2 an oxidized azurin + 4-methylphenol => 2 a reduced azurin + 2 H+ + 4-hydroxybenzyl alcohol
   catalysed by: 4-methylphenol methylhydroxylase (PchC, PchF); 4-hydroxybenzyl alcohol dehydrogenase [multifunctional]
3. 2 an oxidized azurin + 4-hydroxybenzyl alcohol => 2 H+ + 2 a reduced azurin + 4-hydroxybenzaldehyde
   catalysed by: 4-methylphenol methylhydroxylase (PchC, PchF); 4-hydroxybenzyl alcohol dehydrogenase [multifunctional]
4. H2O + 4-hydroxybenzaldehyde + NADP+ => 2 H+ + NADPH + 4-hydroxybenzoate
   catalysed by: NADP+-benzaldehyde dehydrogenase (needs or is activated by Rb+, K+, ammonium) (inhibited by p-hydroxymercuribenzoate, N-ethylmaleimide); PchA; MdlD
5. H+ + NADPH + O2 + 4-hydroxybenzoate => NADP+ + protocatechuate + H2O
   catalysed by: PobA; 4-hydroxybenzoate hydroxylase; 4-hydroxybenzoate 3-monooxygenase; PobA (needs or is activated by FAD) (inhibited by 4-aminobenzoate, 4-hydroxybenzaldehyde, iodide, chloride, 4-coumarate); PobA (needs or is activated by FAD) (inhibited by p-hydroxymercuribenzoate, protocatechuate, 4-aminobenzoate, salicylate, 3-hydroxybenzoate, iodoacetate, 4-fluorobenzoate, benzoate)
6. O2 + protocatechuate => 3-carboxy-cis,cis-muconate + 2 H+
   catalysed by: protocatechuate 3,4-dioxygenase type II (protocatechuate 3,4-dioxygenase type II α subunit, protocatechuate 3,4-dioxygenase type II β subunit); P3,4O (PcaH, PcaG) (needs or is activated by Fe3+) (inhibited by iodide, acetate, fluoride, chloride)
7. H+ + 3-carboxy-cis,cis-muconate => (2-carboxy-2,5-dihydro-5-oxofuran-2-yl)-acetate
   catalysed by: 3-carboxymuconate lactonizing enzyme type 2; PcaB (inhibited by potassium chloride, Cu2+, Co2+, Ni2+)
8. H+ + (2-carboxy-2,5-dihydro-5-oxofuran-2-yl)-acetate => CO2 + (4,5-dihydro-5-oxofuran-2-yl)-acetate
   catalysed by: PcaC
9. H2O + (4,5-dihydro-5-oxofuran-2-yl)-acetate => H+ + 3-oxoadipate
   catalysed by: PcaD
10. succinyl-CoA + 3-oxoadipate => 3-oxoadipyl-CoA + succinate
   catalysed by: β-ketoadipate:succinyl CoA transferase (PcaJ, PcaI)
11. acetyl-CoA + succinyl-CoA => 3-oxoadipyl-CoA + coenzyme A
   catalysed by: PcaF; PcaF (inhibited by hydrogen cyanide, Zn2+, 2-chloro-3-oxoadipate, 2-hydroxy-3-oxoadipate, Cu2+, 5-chloro-4-oxopentanoate); PaaJ

This is the pathway toluene degradation III (aerobic) (via p-cresol)

Identifier: PWY-5181
